yhfK
Escherichia coli K-12 MG1655, RegulonDB 14.5

Location: 3486791-3488893, forward strand
Promoter sequences: the transcription start is the capital letter

Genes in order:
1. yhfK (b3358): putative transporter YhfK

Transcription units:
- yhfK, from promoter yhfKp. Weak evidence.
